# Efnb3
Organism: Mus musculus
Protein name: Ephrin-B3

Receptors in cell-cell communication lists:
- Epha4 (Ephrin type-A receptor 4): listed by Baccin 2020, Cain 2020, CellChatDB v2, CellTalkDB, ConnectomeDB2025, Ding 2016, LIANA mouse consensus, NicheNet v1, OmniPath ligrecextra, Skelly 2018; EPHB signalling; cell-cell contact; stimulation; membrane ligand; curators' verdict: correct; PMID 15114347, 12094214, 12383247, 12649481, 22568954, 33961781, 9330863, 24003208, 23812375, 9484836
- Ephb1 (Ephrin type-B receptor 1): listed by Cain 2020, CellChatDB v2, CellTalkDB, ConnectomeDB2025, Ding 2016, LIANA mouse consensus, NicheNet v1, OmniPath ligrecextra, Skelly 2018, Yuzwa 2016; EPHB signalling; cell-cell contact; PMID 15114347, 11114742, 22568954, 25100946, 24003208, 28589441
- Ephb2 (Ephrin type-B receptor 2): listed by Baccin 2020, Cain 2020, CellChatDB v2, CellTalkDB, ConnectomeDB2025, Ding 2016, LIANA mouse consensus, NicheNet v1, OmniPath ligrecextra, Skelly 2018; EPHB signalling; cell-cell contact; membrane ligand; curators' verdict: not expressed; PMID 15114347, 11114742, 20410461, 22568954, 24003208, 9330863
- Ephb3 (Ephrin type-B receptor 3): listed by Baccin 2020, Cain 2020, CellChatDB v2, CellTalkDB, ConnectomeDB2025, LIANA mouse consensus, NicheNet v1, OmniPath ligrecextra, Skelly 2018; EPHB signalling; cell-cell contact; stimulation; membrane ligand; curators' verdict: not expressed; PMID 15114347, 11114742, 22568954, 9484836, 21071413, 9330863, 24003208, 9267020, 18988627, 23331499
- Ephb4 (Ephrin type-B receptor 4): listed by Baccin 2020, Cain 2020, CellChatDB v2, ConnectomeDB2025, Ding 2016, LIANA mouse consensus, NicheNet v1, OmniPath ligrecextra, Skelly 2018; EPHB signalling; cell-cell contact; membrane ligand; curators' verdict: correct; PMID 15114347, 22568954, 8755474, 24003208, 11114742, 9330863
- Ephb6 (Ephrin type-B receptor 6): listed by Cain 2020, CellChatDB v2, CellTalkDB, ConnectomeDB2025, LIANA mouse consensus, NicheNet v1, OmniPath ligrecextra, Skelly 2018; EPHB signalling; cell-cell contact; inferred from the human pair; PMID 15114347, 11114742, 22568954
- Rhbdl2 (Rhomboid-related protein 2): listed by Baccin 2020, Cain 2020, LIANA mouse consensus, OmniPath ligrecextra, Skelly 2018; membrane ligand; curators' verdict: incorrect; PMID 15047175
- Epha1 (Ephrin type-A receptor 1): listed by NicheNet v1; predicted
- Epha2 (Ephrin type-A receptor 2): listed by NicheNet v1; predicted
- Epha3 (Ephrin type-A receptor 3): listed by NicheNet v1; predicted
- Epha5 (Ephrin type-A receptor 5): listed by NicheNet v1; predicted
- Epha6 (Ephrin type-A receptor 6): listed by NicheNet v1; predicted
- Epha7 (Ephrin type-A receptor 7): listed by NicheNet v1; predicted
- Epha8 (Ephrin type-A receptor 8): listed by NicheNet v1; predicted
- Flt4 (Vascular endothelial growth factor receptor 3): listed by NicheNet v1; predicted
- Lrp8 (Low-density lipoprotein receptor-related protein 8): listed by NicheNet v1; predicted
- Sdc2 (Syndecan-2): listed by NicheNet v1; predicted
- Vldlr (Very low-density lipoprotein receptor): listed by NicheNet v1; predicted